Menaquinone biosynthesis in Shigella sonnei (strain Ss046)

Class: Quinol/quinone metabolism

Member: o-succinylbenzoate synthase, gene menC (SSON_2322), UniProt Q3YZU5, EC 4.2.1.113
  (1R,6R)-6-hydroxy-2-succinyl-cyclohexa-2,4-diene-1-carboxylate = 2-succinylbenzoate + H2O [RHEA:10196]
  Cofactors: a divalent metal cation
  Evidence for the pathway: by sequence model
Member: 2-succinyl-5-enolpyruvyl-6-hydroxy-3-cyclohexene-1-carboxylate synthase, gene menD (SSON_2325), UniProt Q3YZU2, EC 2.2.1.9
  isochorismate + 2-oxoglutarate + H(+) = 5-enolpyruvoyl-6-hydroxy-2-succinyl-cyclohex-3-ene-1-carboxylate + CO2 [RHEA:25593]
  Cofactors: Mg(2+), Mn(2+), thiamine diphosphate
  Evidence for the pathway: by sequence model
Member: 2-succinyl-6-hydroxy-2,4-cyclohexadiene-1-carboxylate synthase, gene menH (SSON_2324), UniProt Q3YZU3, EC 4.2.99.20
  5-enolpyruvoyl-6-hydroxy-2-succinyl-cyclohex-3-ene-1-carboxylate = (1R,6R)-6-hydroxy-2-succinyl-cyclohexa-2,4-diene-1-carboxylate + pyruvate [RHEA:25597]
  Function: Catalyzes a proton abstraction reaction that results in 2,5-elimination of pyruvate from 2-succinyl-5-enolpyruvyl-6-hydroxy-3-cyclohexene-1-carboxylate (SEPHCHC) and the formation of 2-succinyl-6-hydroxy-2,4-cyclohexadiene-1-carboxylate (SHCHC).
  Evidence for the pathway: by sequence model

Sub-pathway: menaquinol from 1,4-dihydroxy-2-naphthoate
Step 2 of 2: Ubiquinone/menaquinone biosynthesis C-methyltransferase UbiE, gene ubiE (SSON_4008), UniProt Q3YVD2, EC 2.1.1.163, 2.1.1.201
  a 2-demethylmenaquinol + S-adenosyl-L-methionine = a menaquinol + S-adenosyl-L-homocysteine + H(+) [RHEA:42640]
  a 2-methoxy-6-(all-trans-polyprenyl)benzene-1,4-diol + S-adenosyl-L-methionine = a 5-methoxy-2-methyl-3-(all-trans-polyprenyl)benzene-1,4-diol + S-adenosyl-L-homocysteine + H(+) [RHEA:28286]
  Evidence for the pathway: by sequence model
